Up Regulation, CYP1A1 leads to Increase, Oxidative Stress
Key event relationship 3817, AOP-Wiki
Upstream event: Up Regulation, CYP1A1
Downstream event: Increase, Oxidative Stress

Part of:
- Binding and activation of AhR/PPARγ lead to lipid metabolism disorders (AOP 646)